Antitumor effects of sophocarpine through multiple signaling pathways
A review on the pharmacology, pharmacokinetics and toxicity of sophocarpine. Shichao Wei, et al. Front Pharmacol. 2024;15(NA). PMC11092382, F2

Antitumor effects of sophocarpine through multiple signaling pathways. The antitumor activity of sophocarpine is mainly achieved by interfering with multiple signaling pathways in tumor cells. It can inhibit the proliferation and invasion of tumor cells, as well as their migration and metastasis. Additionally, sophocarpine can regulate the apoptotic signaling pathway in tumor cells, promoting their apoptosis and thus inhibiting tumor growth and spread. Furthermore, sophocarpine also exhibited immunomodulatory effects on tumors. Overall, as a natural compound, sophocarpine has promising potential in the field of cancer treatment

Automatic matches of the figure's words to Homo sapiens gene names (unchecked): CDH2, MMP9, HEY1, HES1, MTOR, PTEN
